SynGO synapse annotation of Rpl7
GO-CAM causal activity model. Organism: Mus musculus.
Rationale: 14/5/2018 Pim rule: NAS_CPLX_1 rationale: Polyribosomes are present in dendritic spines (PMID:12165474, electron microscopy). RL7 is a generally accepted constituent of the ribosome. No functions of RL7 are known independent from the ribosomal complex. Inference to term 'ribosome (GO:0005840)' part_of 'postsynapse (GO:0098794)' is trivial. C_ref CC: PMID:12165474 (dendritic spine head) P_inf CC: SynGO ID #628 P_inf CC additional: - Bayes et al.(2012), PMID:23071613, TableS1, prep:psd - Takamori et al.(2006), PMID:17110340, TableS1, prep:sv - Collins et al.(2006), PMID:16635246, consensus, prep:psd - Distler et al.(2014), PMID:25211037, Table S1, prep:synapse - Pocklington et al.(2006), PMID:16738568, Table S1, prep:masc-complex Complex membership: RL7 protein is a fixed member of the 60S ribosomal subunit complex. - Shown in crystal structure (PMID:28138070, see Fig.1, name: ul30) - GO annotations to 'structural constituent of ribosome' (ISO and IEA). Experimental description: Briefly adult mouse brains (2-16 months, 20 animals, 10 g wet weight) were homogenized ... p. 915

Annotated activities:
1. activity of Rpl7 [author statement without traceable support: PMID 16452087]
   occurs in: ribosome (part of postsynapse) [PMID 16452087]

Gene products: Rpl7